MNXR99330: Beta oxidation of fatty acid

Reaction: octanoyl-CoA + 5 NADH + 5 acetyl-CoA + FADH2 + 7 H(+) = (6Z,9Z,12Z,15Z)-octadecatetraenoyl-CoA + FAD + 5 CoA + 5 NAD(+) + 5 H2O
Mass and charge balanced.

The same reaction in each source database:
- BiGG FAOXC18480m (Beta oxidation of fatty acid): 5 Acetyl-CoA + Flavin adenine dinucleotide reduced + 5 H+ + 5 Nicotinamide adenine dinucleotide - reduced + Octanoyl-CoA (n-C8:0CoA) = 5 Coenzyme A + Flavin adenine dinucleotide oxidized + 5 H2O H2O + 5 Nicotinamide adenine dinucleotide + Stearidonyl coenzyme A
- VMH FAOXC18480m: 5 Water + 5 Nicotinamide adenine dinucleotide + 5 Coenzyme A + Flavin adenine dinucleotide oxidized + stearidonyl coenzyme A => 5 h + 5 Nicotinamide adenine dinucleotide - reduced + 5 Acetyl-CoA + Flavin adenine dinucleotide reduced + Octanoyl-CoA (n-C8:0CoA)
